KIAA1549: pathway-derived functional interactions
Reactome functional interaction network. Organism: Homo sapiens.

- KIAA1549 is functionally linked, without direction, to [same complex, shared input] MAP2K1, MAP2K2, MAPK1, MAPK3, MARK3.
- KIAA1549 is inhibited by (-) [inhibition, same complex, shared input] KSR1.
- KIAA1549 is inhibited by (-) [inhibition, shared input] BRAF.
- KIAA1549 is inhibited by (-) [inhibition] HRAS, KRAS, NRAS, PEBP1, RAF1, YWHAB.